Relations of Homo sapiens L-selenocystathionine in Recon X, through Pathway Commons
Pathway Commons derived these pairs by rule from the database's reactions. Any PMIDs belong to those reactions, and may not test the pair.

L-selenocystathionine is produced from L-serine [PMID 6461656]; Se-methylselenocysteine [PMID 6461656].
L-selenocystathionine is used to produce 2-oxobutanoate [PMID 6461656]; ammonium [PMID 6461656]; selenocysteine [PMID 6461656].